MNXR199744: reaction in the MetaNetX namespace

Reaction: S-adenosyl-L-homocysteine + CO2 + curacin intermediate-[CurL polyketide synthase] + a holo acp domain within [CurK polyketide synthase] + NADP(+) + CoA = malonyl-CoA + S-adenosyl-L-methionine + curacin intermediate-[CurK polyketide synthase] + a holo acp domain within [CurL polyketide synthase] + H(+) + NADPH
Mass and charge balanced.
Compounds:
- S-adenosyl-L-homocysteine (MNXM1102167; chebi:57856), C14H20N6O5S, charge 0, SMILES NC1=NC=NC2=C1N=CN2[C@@H]1O[C@H](CSCC[C@H]([NH3+])C(=O)[O-])[C@@H](O)[C@H]1O
- CO2 (MNXM13; chebi:16526), CO2, charge 0, SMILES O=C=O
- curacin intermediate-[CurL polyketide synthase] (MNXM1562686; metacycM:Acyl-CurL), C36H56N4O10PS2*2, charge -1, SMILES [*]N[C@@H](COP(=O)([O-])OCC(C)(C)[C@@H](O)C(=O)NCCC(=O)NCCSC(=O)CC(CC/C(C)=C/C=C/CC/C=C\[C@@H]1CSC([C@@H]2C[C@@H]2C)=N1)OC)C([*])=O
- a holo acp domain within [CurK polyketide synthase] (MNXM1562833; metacycM:CurK-ACP-Domain), C14H25N3O8PS*2, charge -1, SMILES [*]N[C@@H](COP(=O)([O-])OCC(C)(C)[C@@H](O)C(=O)NCCC(=O)NCCS)C([*])=O
- NADP(+) (MNXM5; chebi:58349), C21H25N7O17P3, charge -3, SMILES NC(=O)C1=CC=C[N+]([C@@H]2O[C@H](COP(=O)([O-])OP(=O)([O-])OC[C@H]3O[C@@H](N4C=NC5=C4N=CN=C5N)[C@H](OP(=O)([O-])[O-])[C@@H]3O)[C@@H](O)[C@H]2O)=C1
- CoA (MNXM727276; chebi:57287), C21H32N7O16P3S, charge -4, SMILES CC(C)(COP(=O)([O-])OP(=O)([O-])OC[C@H]1O[C@@H](N2C=NC3=C2N=CN=C3N)[C@H](O)[C@@H]1OP(=O)([O-])[O-])[C@@H](O)C(=O)NCCC(=O)NCCS
- malonyl-CoA (MNXM1106093; chebi:57384), C24H33N7O19P3S, charge -5, SMILES CC(C)(COP(=O)([O-])OP(=O)([O-])OC[C@H]1O[C@@H](N2C=NC3=C2N=CN=C3N)[C@H](O)[C@@H]1OP(=O)([O-])[O-])[C@@H](O)C(=O)NCCC(=O)NCCSC(=O)CC(=O)[O-]
- S-adenosyl-L-methionine (MNXM1363767; chebi:59789), C15H23N6O5S, charge 1, SMILES C[S+](CC[C@H]([NH3+])C(=O)[O-])C[C@H]1O[C@@H](N2C=NC3=C2N=CN=C3N)[C@H](O)[C@@H]1O
- curacin intermediate-[CurK polyketide synthase] (MNXM1562685; metacycM:Acyl-CurK), C33H50N4O9PS2*2, charge -1, SMILES [*]N[C@@H](COP(=O)([O-])OCC(C)(C)[C@@H](O)C(=O)NCCC(=O)NCCSC(=O)CC/C(C)=C/C=C/CC/C=C\[C@@H]1CSC([C@@H]2C[C@@H]2C)=N1)C([*])=O
- a holo acp domain within [CurL polyketide synthase] (MNXM1562834; metacycM:CurL-ACP-Domain), C14H25N3O8PS*2, charge -1, SMILES [*]N[C@@H](COP(=O)([O-])OCC(C)(C)[C@@H](O)C(=O)NCCC(=O)NCCS)C([*])=O
- H(+) (MNXM1; mnx:PROTON), H, charge 1, SMILES [H+]
- NADPH (MNXM738702; chebi:57783), C21H26N7O17P3, charge -4, SMILES NC(=O)C1=CN([C@@H]2O[C@H](COP(=O)([O-])OP(=O)([O-])OC[C@H]3O[C@@H](N4C=NC5=C4N=CN=C5N)[C@H](OP(=O)([O-])[O-])[C@@H]3O)[C@@H](O)[C@H]2O)C=CC1

The same reaction in each source database:
- MetaCyc RXN-23052: curacin intermediate-[CurK polyketide synthase] + a holo acp domain within [CurL polyketide synthase] + malonyl-CoA + NADPH + H+ + S-adenosyl-L-methionine => curacin intermediate-[CurL polyketide synthase] + a holo acp domain within [CurK polyketide synthase] + coenzyme A + NADP+ + CO2 + S-adenosyl-L-homocysteine
